EC 2.1.1.84: methylquercetagetin 6-O-methyltransferase

Reaction catalysed:
- 3',4',5,6-tetrahydroxy-3,7-dimethoxyflavone + S-adenosyl-L-methionine = 3',4',5-trihydroxy-3,6,7-trimethoxyflavone + S-adenosyl-L-homocysteine
Other names: flavonol 6-O-methyltransferase
Comments:
- The enzymes from Chrysosplenium americanum also methylates 3,7,3'-trimethylquercetagetin at the 6-position.
- Does not act on flavones, dihydroflavonols, or their glucosides.
Class: Transferases (EC 2.-.-.-) > Transferring one-carbon groups (EC 2.1.-.-) > Methyltransferases (EC 2.1.1.-)
Rhea reactions: 3',4',5,6-tetrahydroxy-3,7-dimethoxyflavone + S-adenosyl-L-methionine = 3',4',5-trihydroxy-3,6,7-trimethoxyflavone + S-adenosyl-L-homocysteine (RHEA:18717)
